Reduced, fatty acid beta oxidation
Key event 1424, AOP-Wiki

Level of organisation: Molecular
Upstream events: Reduced, HSD17B4 activity
Downstream events: Increase, Liver steatosis

Part of:
- NFE2/Nrf2 repression to steatosis (AOP 232, as key event)